Automatic matches of the figure's words to Homo sapiens gene names (unchecked): GALP, PTS, GALE, GALT, GIP, MAL, CIT, DLD

Caption: Comparison between the gene expression profiles and predicted substrate uptake rates. The upper panel in each pair of graphs represents the measured relative gene expression profiles as a function of time (in hours). The lower panels represent the predicted substrate uptake profiles (mmol/min·g) also as a function of time (in hours). Of the carbon sources present in the original growth medium (red), the uptake and entry points of glucose, maltose, galactose, glycerol, and lactate into the E. coli glycolytic pathway and citric acid cycle are shown in the diagrammed metabolic pathways. Acetate (purple) is initially produced and later consumed by E. coli cells growing in batch culture. All other substrates are shown in black, and the genes encoding various enzymes catalyzing the transport and degradation of intermediary substrates are also italicized. The description of genes responsible for uptake and utilization of listed carbon sources, their biological roles, and description of substrate entry mechanisms are detailed in SI Table 1. mRNA expression profiles of genes encoding metabolic transporters and enzymes specifically involved in galactose, glucose, glycerol, lactate, acetate, and maltose metabolism are shown. The detailed profiles and the full microarray data are presented in the SI Dataset 3. Gene expression values (on y axis) in the time series microarray data are the calculated fold changes for each time point relative to the geometric mean of the hybridization intensity of all time points for each gene and are expressed as log2. The low values represent lower gene expression, and higher values represent higher gene expression.
Paper: Intracellular crowding defines the mode and sequence of substrate uptake by Escherichia coli and constrains its metabolic activity. Q. K. Beg, et al. Proc Natl Acad Sci U S A. 2007 Jul 31;104(31):12663-12668. PMC1937523, F3
Pathway figure: Comparison between the gene expression profiles and predicted substrate uptake rates
